Pathway figure: USP1 inhibition suppresses the progression of osteosarcoma via destabilizing TAZ
Paper: USP1 inhibition suppresses the progression of osteosarcoma via destabilizing TAZ. Putao Yuan, et al. Int J Biol Sci. 2022;18(8):3122-3136. PMC9134912, F6

Caption: Potential molecular mechanism involved in USP1 inhibition in osteosarcoma. USP1 depletion or ML323 treatment suppressed the progression of osteosarcoma via destabilizing TAZ and regulating Hippo signaling pathway.
